A glycan

[Properties]
* Mass: 1185.1 (Asn)
* Composition: (GlcNAc)2 (LFuc)2 (Man)3 (Asn)1

[Reactions]
* G05477 + H2O <=> G10920 + N-Acetyl-D-glucosamine (R11317, EC 3.2.1.52)

[Pathways]
* Various types of N-glycan biosynthesis (map00513)
* Metabolic pathways (map01100)

This glycan is (GlcNAc)2 (LFuc)2 (Man)3 (Asn)1.
KEGG glycan G10920

[Cross-references]
* CCSD
* GlyTouCan: G11460AB
* JCGGDB: JCGG-STR029172
